Operon: ydeQ
Species: Escherichia coli K-12 MG1655
Database: RegulonDB 14.5
Location: 1586820-1587734, reverse strand
Promoter sequences: the transcription start is the capital letter

Genes in order:
1. ydeQ (b1502): putative fimbrial adhesin protein YdeQ

Transcription units:
- ydeQ, from promoter ydeQp. Weak evidence.
